source.ginsim (GINsim logical model, repository sybila/biodivine-boolean-models)

Publication: PMID 15077139, PMID 17301840

The proposed model is recapitulating our understanding of cell fate decision between survival (with NF-kB activation), apoptosis (with Casp3 activation) and non-apoptotic ell death, including the main actors involved in these process.

Warning: This model is generic and does not intend to be exhaustive but gives a first simplified and basic overview of the processes leading to the different cell fates.

The idea of this model is based on several comments read in articles. Among them:
- Intensity of insult might be at the origin or either apoptosis or necrosis (Chiarugi A., 2005, FASEB, 19 (13): 1783-8)
- The decision to trigger apoptosis or necrosis does not depend on one single commitment point but rather a series of subroutines deciding at different points how to die (Nicotera P, Melino G., 2004, Oncogene, 23 (16): 2757-65)
- "Complex II only initiates apoptosis when complex-I mediated activation of NFkB is too low to induce sufficient levels of antiapoptotic proteins such as XIAP and FLIPL" (Festjens et al. 2007, Cell death Diff)
- ...


Species
- FASL: levels 0-1; fixed. Note that TNF but not Fas-induced apoptosis leads to RIP1-mediated NFkB activation (Ting et al. EMBO J. 1996). pubmed: 12485619 Also, CD95 (= Fas, Apo-1) can trigger both survival and death.  Wajant et al, Growth factor reviews 2003 When apoptosis in blocked, activation of NFkB pathway via Fas can be as strong as TNF induced NFkB activation. pubmed: 8947041  Kreuz et al. JCB 2004 "With the exception of necrosis induction, caspase-8 is necessary for all other Fas signaling events" For activation of NF-kB, the enzymatic activity of caspase-8 is not needed. pubmed: 15289496 	 Matsumara et al. JCB
- TNF: levels 0-1; fixed. PMID: 9529147 The death domain kinase RIP mediates the TNF-induced NF-kappaB signal  TNF but not Fas-induced apoptosis leads to RIP1-mediated NFkB activation (Ting et al. EMBO J. 1996 15: 6189-6196).  PMID: 16469705 The proinflammatory cytokine tumor necrosis factor (TNF) alpha signals both cell survival and death.   11121439 Matsumara et al. JCB 2000 Genotoxic agents that cause apoptosis also cause necrosis in several cell lines when the apoptotic process is inhibited by caspase inhibitors (Lemaire et al. 1998)   PMID: 14668343 Vanden Berghe e al, JBC 2004 "TNFR1-induced necrosis can occur in
- TNFR: levels 0-1. TNFR1, TRADD and TRAF2 are implicitely included in the complex which, with RIP1, corresponds to complex I  Rangamani et al. Biotechnol Bioeng. 2007 Formation of this complex within 30 min pubmed: 17171720
- DISC_TNF: levels 0-1. Rangamani et al. Biotechnol Bioeng. 2007 ComplexII is composed of TRADD, TRAF2, FADD and caspase-8 but not TNFR1 (Micheau and Tschopp, 2003) Formation of this complex within 60 min (follows complexI) pubmed: 17171720  Micheau O, Tschopp J. Cell 2003 When NF-B is activated by complex I, complex II harbors the caspase-8 inhibitor FLIPL and the cell survives pubmed: 12887920
- DISC_FAS: levels 0-1. procaspase8 is also called FLICE
- FADD: levels 0-1; fixed. Kreuz et al. JCB 2004 "With the exception of necrosis induction, caspase-8 is necessary for all other Fas signaling events" For activation of NF-kB, the enzymatic activity of caspase-8 is not needed. pubmed: 15289496  Denecker et al. Cell Mol Life Sci. 2001 "Enforced oligomerization of FADD in Jurkat cells, pre-treated with zVAD-fmk or deficient for procaspase-8, has been demonstrated to result in necrotic cell death, whereas the same FADD construct induced apoptosis in wild-type Jurkat cells" + "The bifurcation between apoptotic and necrotic signaling, at least during TNF-induced necrosis of
- RIP1: levels 0-1. In TNF stimulated cells, RIP1 translocates to mitochondria, suggesting a role in this DD kinase in the displacement of CypD from ANT. The direct consequence is enhanced production of ROS and diminished ATP production.  Lamkanfi M et al. Cell death Differ 2007 cFLIP is cleaved by casp8 and recruits TRAF2 and RIP1 to induce NF-kB activation. pubmed: 17053807  Festjens N et al, Cell Death Differ 2007 RIP1, a kinase on the crossroads of a cell's decision to live or die. pubmed: 17301840  Kelliher, Immunity 1998 The death domain kinase RIP mediates the TNF-induced NF-kappaB signal pubmed: 9529147
- RIP1ub: levels 0-1. Festjens, N. Cell Death Differ 14, 400-410(2007). RIP1 polyubiquitinated within  complex I recruits member of the IKK complex NEMO upstream of NF-kB activation  Lee, T.H. J Biol Chem 279, 33185-91(2004). The kinase activity of Rip1 is not required for tumor necrosis factor-alpha-induced IKK activation
- RIP1K: levels 0-1. RIP1K corresponds to the kinase activity of RIP1  PMID: 11101870 Holler et al. "Fas triggers an alternative, caspase-8-independent cell death pathway using the kinase RIP as effector molecule."  "Unlike the role of RIP1 in recruitment of IKK-complex to the TNFR, which leads to the activation of NFkB, the kinase activity of RIP has death-promoting activity that is indispensable."  Festjens, N. Cell Death Differ 14, 400-410(2007). RIP1 polyubiquitinated within  complex I recruits member of the IKK complex NEMO upstream of NF-kB activation  Lee, T.H. J Biol Chem 279, 33185-91(2004). The kinase ac
- IKK: levels 0-1. List of all target genes of NFkB at: http://people.bu.edu/gilmore/nf-kb/target/index.html#regu  Kelliher et al. Immunity, 1998 The death domain kinase RIP mediates the TNF-induced NF-kappaB signal pubmed: 9529147  Ting et al. EMBO J. 1996  TNF but not Fas-induced apoptosis leads to RIP1-mediated NFkB activation   Wajant, JCB 2000 "overexpression of cellular FLICE inhibitory protein (cFLIP) inhibited death receptor-induced NF-kappa B activation. Thus, a novel functional role of cFLIP as a negative regulator of gene induction by death receptors became apparent. " "Overexpression of FLIPL inhibit
- NFkB: levels 0-1. Luo JL, Kamata H, Karin M. 2005 NF-kB can also prevent programmed necrosis by inducing genes encoding antioxidant proteins pubmed: 16200195  Morgan et al. 2008 TNF induced NFkB activation can reduce ROS levels via increased expression of the antioxidant proteins FHC and MnSOD  pubmed: 18301379
- CASP8: levels 0-1. Activated by complex II  Lamkanfi et al. Cell Death Differ, 2007 When casp8 is activated, it cleaves cFLIP (Not included in the graph) Caspase-8 is activated within the DISC pubmed: 17053807  Chen and Wang, Apoptosis 2002 Fas assembles the DISC, formed by FADD, Casp8 and 10. pubmed: 12101390  Medema, J.P. EMBO J 16, 2794-804(1997). Upon Fas engagement, CASP8 is recruited to the DISC through interaction with FADD, which leads to its activation by proteolytic cleavage
- BAX: levels 0-1. Bax and Bak oligomerize and are inserted into the OMM.  Ow et al, Nature 2008 Truncated Bid (tBid) induces the oligomerization of Bax and Bak and the formation of pores that permits the release of proteins in the cytosol. (implied in the arrow CASP8 => Bax) pubmed: 18568041  Wei et al, Science 2001 "Proapoptotic BAX and BAK: a requisite gateway to mitochondrial dysfunction and death." pubmed: 11326099  Orrenius et al, Annual Review of pharmacology and toxicology, 2007 Bcl-2, Bcl_XL, Mcl-1 and Bcl-w prevent the oligomerization of Bax and Bak. pubmed: 17029566  Karin et al, Nature Immunol. 2002
- BCL2: levels 0-1. Localized to the mitochondrial outer membrane   Transcriptional regulation of bcl-2 by nuclear factor kappa B Also a transcription factor of Bcl_XL pubmed: 11704864
- ROS: levels 0-1. Morgan, Cell Res, 2008 "The mechanism of superoxide generation further establishes RIP1 as the central molecule in ROS production and cell death initiated by TNF and other death receptors." pubmed: 18301379  Leist, Nat. Rev. Mol. Cell Biol. 2001 "RIP1 initiates caspase-independent necrosis pathway mediated by the formation of ROS". pubmed: 11483992   Cai et Jones, J Biol Chem, 1998 ROS can be generated by: - inhibition of electron transfer - accumulation of reducing equivalents in the middle portion of the electron transport chain - direct one-electron transfer to 02 to produce superoxide pubm
- ATP: levels 0-1. Gogvadze et al, Curr Protoc cell Biol, 2003 Cancer cells produce most of their ATP through glycolysis pubmed: 18228423  Matsumara et al, JBC 2000 loss of {Delta}{Psi}m would reduce the cellular ATP level, which may lead to necrotic cell death (Eguchi et al. 1997 Down;  Leist et al. 1997
- MPT: levels 0-1. This corresponds to the permeabilization of apoptotic mitochondria.  MPT=0 : normal and sane case MPT=1 : Mitochondria responsive to death signals and leading to apoptotic situation MPT=2 : when signals are too high or cellular conditions not "proper" for apoptosis, then necrosis.
- MOMP: levels 0-1
- SMAC: levels 0-1. IAP1 et IAP2  SMAC promotes the autoubiquitination and degradation of the IAP.  Varfolomeev E, Goncharov T, Fedorova AV, Dynek JN, Zobel K, Deshayes K, Fairbrother WJ, Vucic D. JBC 2008 pubmed: 18621737  Du, C. Cell 102, 33-42(2000). Smac/DIABLO is released during MPT in the cytosol, where it inactivates caspase inhibitor XIAP
- cIAP: levels 0-1. IAP= IAP1 + IAP2  pubmed: 18621737 Varfolomeev E, Goncharov T, Fedorova AV, Dynek JN, Zobel K, Deshayes K, Fairbrother WJ, Vucic D. JBC 2008  IAP -! IKK ? IAP inhibits NFkB pathway via an ubiquitination on RIP Vince, Cell 2007 IAP Antagonists Target cIAP1 to Induce TNF-Dependent Apoptosis "Loss of cIAP1 Enhances RIP1 Binding to TNF-R1, Stabilizes NIK, and Activates Canonical and Noncanonical NF-kB Signaling"  IAP -> RIP1 ? IAP is adding a lysine 63 ubiquitin on RIP1 Activation effect => subject of controversy pubmed: 18621737 Varfolomeev E, Goncharov T, Fedorova AV, Dynek JN, Zobel K, Deshayes
- Cyt_c: levels 0-1. Cyt_c represents the release of cytochrome c from the mitochondria.  Ow YP, Green DR, Hao Z, Mak TW. Nat Rev Mol Cell Biol. 2008 Cyt c is localized in the mitochondrial intermembrane space and is part of the mitochondrial electron transport chain . pubmed: 18568041  Karin M, Lin A. Nat Immunol. 2002 Cytochrome c is released when cardiolipin, to which it is attached, is oxidized pubmed: 11875461
- XIAP: levels 0-1
- apoptosome: levels 0-1. XIAP inhibits caspase-9 as well.
- CASP3: levels 0-1. Wajant et al, Growth factor reviews 2003 Caspase 3 is capable of activating caspase-8 outside the DISC pubmed: 12485619  Caspase 3 cleaves members of the NFkB pathway
- cFLIP: levels 0-1. Micheau, Mol. Cell Biol. 2001 NF-kappaB signals induce the expression of c-FLIP pubmed: 11463813  Lamkanfi, Cell Death Differ, 2007 cFLIP modulates casp8 activation. In the absence of cFLIP, casp8 is released from the DISC and fully activated. Low concentrations of cFLIP: casp8 binds with cFLIP and limited casp8 is activated => eithrt NFkB or apoptosis is activated. High concentrations of cFLIP: procasp8 cannot be recruited and NFkB is activated. NOTE: cFLIP is cleaved and activated by casp8 (residual casp8 at low concenrations of casp8 are enough to activate cFLIP). How to do that in discrete
- NonACD: levels 0-1. ROS affects tyrosine phosphatases. ROS affects the activity of proteins from the MAPK, p38 and JNK pathways.  Wajant et al, growth Factor reviews 2003. Fas-induced necrosis requires the adaptator protein FADD and the Fas-interacting serine/threonine kinase RIP, whereas caspase-8 seems to be dispensible pubmed: 12485619  Wajant et al. Cell death Diff, 2003 ROS production causes DNA damage which leads to the activation of PARP-1. Excessive action of PARP-1 uses a lot of ATP which leads to ATP depletion. pubmed: 12655295
- Apoptosis: levels 0-1
- Survival: levels 0-1

Logical rules
- TNFR: level 1 if TNF:1; otherwise 0
   inputs: TNF (activates)
   PMID 17171720
- DISC_TNF: level 1 if FADD:1 and TNFR:1; otherwise 0
   inputs: TNFR (activates), FADD (activates)
   PMID 17171720, PMID 11315185, PMID 9832562, PMID 12887920
- DISC_FAS: level 1 if FASL:1 and FADD:1; otherwise 0
   inputs: FASL (activates), FADD (activates)
- RIP1: level 1 if (DISC_FAS:1 or TNFR:1) and not CASP8; otherwise 0
   inputs: TNFR (activates), CASP8 (inhibits), DISC_FAS (activates)
   PMID 17053807, PMID 17301840, PMID 9529147, PMID 10521396, PMID 11483992, PMID 11875461
- RIP1ub: level 1 if cIAP:1 and RIP1:1; otherwise 0
   inputs: cIAP (activates), RIP1 (activates)
   PMID 15175328
- RIP1K: level 1 if RIP1:1; otherwise 0
   inputs: RIP1 (activates)
- IKK: level 1 if RIP1ub:1; otherwise 0
   inputs: RIP1ub (activates)
   PMID 17435549, PMID 9529147, PMID 10823821, PMID 15289496
- NFkB: level 1 if IKK:1 and not CASP3; otherwise 0
   inputs: CASP3 (inhibits), IKK (activates)
   PMID 16200195, PMID 18301379
- CASP8: level 1 if (DISC_TNF or DISC_FAS or CASP3) and not cFLIP; otherwise 0
   inputs: CASP3 (activates), cFLIP (inhibits), DISC_TNF (activates), DISC_FAS (activates)
   PMID 17053807, PMID 12101390, PMID 12887920
- BAX: level 1 if CASP8:1 and not BCL2; otherwise 0
   inputs: BCL2 (inhibits), CASP8 (activates)
   PMID 18568041, PMID 11326099, PMID 17029566, PMID 11875461
- BCL2: level 1 if NFkB:1; otherwise 0
   inputs: NFkB (activates)
   PMID 11704864
- ROS: level 1 if not NFkB and (MPT:1 or RIP1K:1); otherwise 0
   inputs: RIP1K (activates), NFkB (inhibits), MPT (activates)
   PMID 18301379, PMID 11483992, PMID 9565547, PMID 17588511, PMID 18228423, PMID 18568041
- ATP: level 1 if not MPT; otherwise 0
   inputs: MPT (inhibits)
   PMID 18228423, PMID 11121439
- MPT: level 1 if not BCL2 and ROS:1; otherwise 0
   inputs: BCL2 (inhibits), ROS (activates)
- MOMP: level 1 if BAX:1 or MPT:1; otherwise 0
   inputs: MPT (activates), BAX (activates)
- SMAC: level 1 if MOMP; otherwise 0
   inputs: MOMP (activates)
   PMID 18621737, PMID 10929711
- cIAP: level 1 if (NFkB:1 or cIAP:1) and not SMAC; otherwise 0
   inputs: cIAP (activates), NFkB (activates), SMAC (inhibits)
- Cyt_c: level 1 if MOMP; otherwise 0
   inputs: MOMP (activates)
   PMID 11875461, PMID 18568041
- XIAP: level 1 if not SMAC and NFkB:1; otherwise 0
   inputs: NFkB (activates), SMAC (inhibits)
- apoptosome: level 1 if Cyt_c:1 and ATP and not XIAP; otherwise 0
   inputs: ATP (activates), XIAP (inhibits), Cyt_c (activates)
- CASP3: level 1 if apoptosome and not XIAP; otherwise 0
   inputs: apoptosome (activates), XIAP (inhibits)
   PMID 12485619
- cFLIP: level 1 if NFkB:1; otherwise 0
   inputs: NFkB (activates)
   PMID 11359904, PMID 17435549, PMID 11463813, PMID 17053807, PMID 16469705
- NonACD: level 1 if not ATP; otherwise 0
   inputs: ATP (inhibits)
   PMID 12485619, PMID 12655295
- Apoptosis: level 1 if CASP3; otherwise 0
   inputs: CASP3 (activates)
- Survival: level 1 if NFkB:1; otherwise 0
   inputs: NFkB (activates)